5-formyltetrahydrofolate cyclo-ligase
Rhea reaction RHEA:10488

Enzyme classification: EC 6.3.3.2, 5-formyltetrahydrofolate cyclo-ligase
Equation: (6S)-5-formyl-5,6,7,8-tetrahydrofolate + ATP = (6R)-5,10-methenyltetrahydrofolate + ADP + phosphate
Left side:
- (6S)-5-formyl-5,6,7,8-tetrahydrofolate [(6S)-5-formyltetrahydrofolate(2−)]: CHEBI:57457; formula C20H21N7O7, charge -2; SMILES Nc1nc2c(c(=O)[nH]1)N(C=O)[C@@H](CNc1ccc(C(=O)N[C@@H](CCC(=O)[O-])C(=O)[O-])cc1)CN2
- ATP [ATP(4−)]: CHEBI:30616; formula C10H12N5O13P3, charge -4; SMILES Nc1ncnc2c1ncn2[C@@H]1O[C@H](COP(=O)([O-])OP(=O)([O-])OP(=O)([O-])[O-])[C@@H](O)[C@H]1O
Right side:
- (6R)-5,10-methenyltetrahydrofolate: CHEBI:57455; formula C20H20N7O6, charge -1; SMILES Nc1nc2c(c(=O)[nH]1)[N+]1=CN(c3ccc(C(=O)N[C@@H](CCC(=O)[O-])C(=O)[O-])cc3)C[C@H]1CN2
- ADP [ADP(3−)]: CHEBI:456216; formula C10H12N5O10P2, charge -3; SMILES Nc1ncnc2c1ncn2[C@@H]1O[C@H](COP(=O)([O-])OP(=O)([O-])[O-])[C@@H](O)[C@H]1O
- phosphate [hydrogenphosphate]: CHEBI:43474; formula HO4P, charge -2; SMILES O=P([O-])([O-])O
Reaction SMILES (left to right): [H]C(=O)N1C2=C(N=C(N)NC2=O)NC[C@@H]1CNC1=CC=C(C(=O)N[C@@H](CCC(=O)[O-])C(=O)[O-])C=C1.NC1=NC=NC2=C1N=CN2[C@@H]1O[C@H](COP(=O)([O-])OP(=O)([O-])OP(=O)([O-])[O-])[C@@H](O)[C@H]1O>>[H][C@]12CNC3=C(C(=O)NC(N)=N3)/[N+]1=C/N(C1=CC=C(C(=O)N[C@@H](CCC(=O)[O-])C(=O)[O-])C=C1)C2.NC1=NC=NC2=C1N=CN2[C@@H]1O[C@H](COP(=O)([O-])OP(=O)([O-])[O-])[C@@H](O)[C@H]1O.O=P([O-])([O-])O
Status: approved, chemically balanced.
Gene Ontology function: GO:0030272 5-formyltetrahydrofolate cyclo-ligase activity
Cross-references: EcoCyc 5-FORMYL-THF-CYCLO-LIGASE-RXN; MetaCyc 5-FORMYL-THF-CYCLO-LIGASE-RXN; KEGG R02301

Enzymes curated in Swiss-Prot (16 proteins, 16 organisms):
- Arabidopsis thaliana (Mouse-ear cress): 5FCL, 5-formyltetrahydrofolate cyclo-ligase, mitochondrial (Q8L539; experimental; PMID:12207015)
- Escherichia coli (strain K12): ygfA, 5-formyltetrahydrofolate cyclo-ligase (P0AC28; physiological direction left-to-right; experimental; PMID:20952389)
- Homo sapiens (Human): MTHFS, 5-formyltetrahydrofolate cyclo-ligase (P49914; experimental; PMID:8522195)
- Mycolicibacterium smegmatis (strain ATCC 700084 / mc(2)155) (Mycobacterium smegmatis): MSMEG_5472, 5-formyltetrahydrofolate cyclo-ligase (A0R3H2; experimental; PMID:21372133)
- Mycoplasmoides pneumoniae (strain ATCC 29342 / M129 / Subtype 1) (Mycoplasma pneumoniae): MPN_348, 5-formyltetrahydrofolate cyclo-ligase (P75430; experimental; PMID:16104022)
- Picrophilus torridus (strain ATCC 700027 / DSM 9790 / JCM 10055 / NBRC 100828 / KAW 2/3): PTO1242, Glutamate formimidoyltransferase (Q6KZM5; experimental; PMID:20952389)
- Saccharomyces cerevisiae (strain ATCC 204508 / S288c) (Baker's yeast): FAU1, 5-formyltetrahydrofolate cyclo-ligase (P40099; experimental; PMID:11923304)
- Streptococcus pyogenes serotype M1: M5005_Spy1772, Glutamate formimidoyltransferase (Q99XR4; experimental; PMID:20952389)
- Thermoplasma acidophilum (strain ATCC 25905 / DSM 1728 / JCM 9062 / NBRC 15155 / AMRC-C165): Ta1476, Glutamate formimidoyltransferase (Q9HI69; experimental; PMID:20952389)
- Caenorhabditis elegans: Y106G6E.4, Probable 5-formyltetrahydrofolate cyclo-ligase (Q9XWE6)
- Escherichia coli O157:H7: ygfA, 5-formyltetrahydrofolate cyclo-ligase (P0AC29)
- Haemophilus influenzae (strain ATCC 51907 / DSM 11121 / KW20 / Rd): HI_0858, 5-formyltetrahydrofolate cyclo-ligase (P44905)
- Mus musculus (Mouse): Mthfs, 5-formyltetrahydrofolate cyclo-ligase (Q9D110)
- Mycoplasmoides genitalium (strain ATCC 33530 / DSM 19775 / NCTC 10195 / G37) (Mycoplasma genitalium): MG245, 5-formyltetrahydrofolate cyclo-ligase (P47487)
- Oryctolagus cuniculus (Rabbit): MTHFS, 5-formyltetrahydrofolate cyclo-ligase (P80405)
- Schizosaccharomyces pombe (strain 972 / ATCC 24843) (Fission yeast): SPBC1703.08c, Probable 5-formyltetrahydrofolate cyclo-ligase (Q9P7W2)

Literature: PMID:23334546, PMID:8522195, PMID:8034591, PMID:8480361
